Text mining of the figure suggests these Mus musculus genes: pr, oh, 106821731

Caption: Summary of the hypothesized interaction within the NRF2/AKR1C1/PR pathway.Notes: Activated NRF2 (high nuclear, low cytoplasmic expression) activates aldo-keto reductase family 1 member C1 (AKR1C1) via an antioxidant response element (ARE). AKR1C1 converts progesterone to its inactive form, the 20-alpha-dihydroxyprogesterone, and decreases PR receptor activity with consecutive platinum resistance. Metformin treatment counteracts this pathway, which may reverse the effects and consecutively lead to platinum re-sensitization.
Paper: Correlation of NRF2 and progesterone receptor and its effects on ovarian cancer biology. Bastian Czogalla, et al. Cancer Manag Res. 2019;11:7673-7684. PMC6699153, F6
Pathway figure: Summary of the hypothesized interaction within the NRF2/AKR1C1/PR pathway.Notes: Activated NRF2 (high nuclear, low cytoplasmic expression) activates aldo-keto reductase family 1 member C1 (AKR1C1) via an antioxidant response element (ARE)
